ogdha (ZFIN:ZDB-GENE-030131-2143)
GO-CAM causal activity model. Organism: Danio rerio.

Annotated activities:
- ogdha acts causally upstream of or within heart contraction [genetic interaction: PMID 25697682]